A pathway in Bos taurus.

Interactions:
- IL2RG leads to JAK3 {P} (IL-7 stimulation leads to tyrosine phosphorylation of JAK3 and its association with the common gamma chain.)
- PTK2B {P} leads to JAK1 {P} (PYK2 is constitutively associated with JAK1 and the stimulation of IL-7 receptor induces the phosphorylation of PYK2 in D1 cells.)
- JAK1 {P} leads to STAT5A {P} (IL-7 stimulates the binding of intracellular domain of IL7 receptor alpha chain to JAK1 followed by tyrosine phosphorylation of STAT5A at Tyr 694 in various cell lines such as D1 cells, murine CT6 cells and NAG8/7 cells.)
- JAK1 {P} leads to STAT5B {P}
- STAT5A {P} leads to STAT5B {P} + STAT5A (IL-7 stimulation induces the tyrosine phosphorylation of STAT5A and STAT5B leading to their heterodimerisation in human peripheral blood T lymphoblasts.)
- PIK3R2 leads to AKT1 {P} (dashed line)
- AKT1 {P} leads to BAD {P} (dashed line)
- AKT1 {P} leads to GSK3B (IL-7 stimulates the phosphorylation and activation of AKT1 which phosphorylates GSK3-beta at Ser 9 in TAIL7 cells.)
- MAP2K2 {P} leads to MAPK1 {P} (dashed line; IL-7 stimulates the phosphorylation of ERK1 and ERK2 in TAIL-7, murine pBCR and YT5 cells.)
- STAT5A -> BCL2L1 RNA (transcription/translation)
- STAT5B -> CCND1 RNA (transcription/translation)
- STAT5B -> MYC RNA (transcription/translation)
- STAT5B -> IL2RA RNA (transcription/translation)

Genes and proteins (25): FYN, MAP2K1, BCL2L1, PTK2B, CDKN1B, STAT5A, CCND1, MAP2K2, MYC, GSK3B, STAT5B, PIK3R2, IL2RG, MAPK3, JAK1, IL7, IL7R, STAT3, BAD, MAPK1, AKT1, JAK3, PIK3R1, IL2RA, STAT1

Pathway name: IL-7 signaling pathway
Bos taurus pathway, WikiPathways WP1012
This pathway was inferred from Homo sapiens pathway WP205 with a 96.0% conversion rate.
Classified as: interleukin-7 signaling pathway; Interleukin mediated signaling pathway

Interleukin-7 (IL-7) was discovered in the year 1988 as a factor that enhanced the growth of murine B-cell precursors in bone marrow culture system. It was also known as lymphopoietin 1and pre-B cell factor. IL-7 plays an important role in the development of B and T cells in mouse and T cells in humans. It is also essential for mature and naive T-cell's survival and proliferation. Human IL-7 gene maps to chromosome 8 and is about 72kb in length. The protein encoded by this gene is 177 amino acids in length with a molecular weight of 20 kDa. The active form of IL-7 in humans is a glycoprotein of 25 kDa. In humans IL-7 has been shown to be produced from intestinal epithelial cells, keratinocytes , hepatic tissues, peripheral blood dendritic cells, follicular dendritic cells, endothelial cells, smooth muscle cells and fibroblasts. The IL-7 receptor consists of IL-7 receptor alpha chain (IL-7Rα) and a common gamma chain (γc). The gamma chain is also shared by IL-2, IL-4, IL-9, IL-15 and IL-21 receptors. The signaling pathways activated upon IL-7 binding to the receptor complex are JAK-STAT, PI-3 kinase and Src kinase pathways. JAK3, a protein tyrosine kinase is constitutively associated with the carboxy-terminal region of the gamma chain. Studies in mice lacking JAK3 have shown that it is required for transducing γc dependent signals. Mutations in JAK3 and γc have been shown to be associated with the autosomal recessive form of T-B + SCID. JAK1, another protein tyrosine kinase is associated with IL-7Rα chain and is activated upon IL-7 binding. JAK1 deficient mice shows severely impaired thymic development and no hematopoietic colony formation in response to IL-7. IL-7 would first bind to IL-7Rα and then associates with the gamma chain, bringing their intracellular domains bearing JAK1 and JAK3 together. JAK3 phosphorylates IL-7Rα chain creating docking sites for the transcription factors, STAT1, STAT3, and STAT5. JAK1 and JAK3 phosphorylate these STAT molecules and induces their dimerization and translocation to the nucleus where they activate specific target genes. PTK2B, a protein tyrosine kinase has been shown to be associated with JAK1 and plays an important role in the survival of thymocyte cell line. The enzymatic activity and its phosphorylation are highly induced by IL-7. PI-3 kinase pathway is also activated by IL-7 and this pathway is essential for the survival and proliferation of human T cell precursors. PI-3 kinase interacts with IL-7Rα upon IL-7 stimulation and activates its downstream target, AKT and its activation is mediated by γc. AKT in turn activates GSK3 beta and Bad, the death protein. Survival of pro T-cell survival by regulating Bad via PI3 kinase/AKT pathway is mediated by IL-7. IL-7 also mediates the downregulation of cyclin-dependent kinase inhibitor 1B through the PI-3 kinase pathway and this effect is required for cell proliferation. IL-7 also induces the phosphorylation of a Src kinase family member, Fyn which is constitutively associated with IL7RA. In addition, IL-7 induces phosphorylation of MAPK family members including MAPK1 and MAPK3.

Please access this pathway at NetSlim database.

If you use this pathway, please cite the following paper:
Kandasamy, K., Mohan, S. S., Raju, R., Keerthikumar, S., Kumar, G. S. S., Venugopal, A. K., Telikicherla, D., Navarro, J. D., Mathivanan, S., Pecquet, C., Gollapudi, S. K., Tattikota, S. G., Mohan, S., Padhukasahasram, H., Subbannayya, Y., Goel, R., Jacob, H. K. C., Zhong, J., Sekhar, R., Nanjappa, V., Balakrishnan, L., Subbaiah, R., Ramachandra, Y. L., Rahiman, B. A., Prasad, T. S. K., Lin, J., Houtman, J. C. D., Desiderio, S., Renauld, J., Constantinescu, S. N., Ohara, O., Hirano, T., Kubo, M., Singh, S., Khatri, P., Draghici, S., Bader, G. D., Sander, C., Leonard, W. J. and Pandey, A. (2010). NetPath: A public resource of curated signal transduction pathways.  Genome Biology . 11:R3.

Diagram labels: IL-7 Signaling Pathway; LEGEND; Protein; mRNA; Enzyme Complex; Protein - protein dissociation; Leads to through unknown mechanism; Negative regulation of gene expression; Auto catalysis; Demethylation; Palmitoylation; Proteolytic cleavage; Induced catalysis; Induced activation; Small molecule; Molecule; Translocation; Plasma membrane; Cytoplasm; Extracellular; Endosome; Endoplasmic reticulum; Golgi apparatus; Mitochondrion; Nucleus
Notes on components:
- PTK2B {P}: IL-7 stimulation induces the phosphorylation of PTK2B in human chondrocytes.
- STAT5A {P}: IL-7 stimulation induces phosphorylation and nuclear transport of STAT5A in human peripheral blood T lymphoblasts.
- STAT5B {P}: IL-7 stimulation leads to phosphorylation of STAT5B in CD8 T cells and human peripheral blood T lymphoblasts respectively.
- JAK1 {P}: IL-7 stimulation induces tyrosine phosphorylation of the kinase JAK1 in human thymocytes
- IL7R: The common gamma chain augments IL-7 binding affinity and internalization of IL-7, which may explain the defects in X-linked severe combined immunodeficiency.
- STAT3 {P}: IL7 stimulation induces increased phosphorylation of STAT3 in normal human chondrocytes and T lymphoblasts.
- JAK3 {P}: IL7 stimulation induces increased phosphorylation of JAK3 in normal human chondrocytes and thymocytes.
- STAT1 {P}: IL-7 stimulation leads to tyrosine phosphorylation of STAT1 in human CD4 T cells and murine YT-5 cells
References:
- Kandasamy K et al. (2010) NetPath: a public resource of curated signal transduction pathways. Genome Biol. PMID 20067622